glucopyranuronic acid
Rattus norvegicus, Comparative Toxicogenomics Database, MeSH C000711910

Effects on cell and tissue processes:
- [[Vitamin E co-treated with Methomyl] affects carbohydrate metabolic process] which results in decreased abundance of glucopyranuronic acid, in Plasma (PMID 28425351)
